TYK2: pathway-derived functional interactions
Reactome functional interaction network. Organism: Homo sapiens.

TYK2 acts on [activation, same complex, shared input] STAT4, STAT6.
TYK2 acts on [activation, same reaction] PIK3CA, PIK3R1.
TYK2 acts on [activation] LCK, NFKB2, NFKBIA, RELA, RELB.
TYK2 acts on [catalysis, shared input] UBE2D1, UBE2D2, UBE2D3.
TYK2 acts on [catalysis] KRAS.
TYK2 acts on and is acted on by [activation, expression control] NFKB1.
TYK2 acts on and is acted on by [catalysis, same complex, same reaction, shared input] JAK2.
TYK2 acts on and is acted on by [catalysis, same complex, shared input] CSF3, CSF3R, HCK, IFNAR1, LYN, SYK.
TYK2 acts on and is inhibited (-) by [activation, inhibition, same reaction] IFNG.
TYK2 acts on and is inhibited (-) by [catalysis, inhibition, shared input] RPS27A, UBA52, UBB, UBC.
TYK2 inhibits (-) and is acted on by [activation, inhibition, same reaction] CD247, CD3D, CD3E, CD3G, TRAV3, TRB.
TYK2 inhibits (-) and is acted on by [activation, inhibition] B2M, CD8A, CD8B, HLA-A.
TYK2 is acted on by [activation, catalysis, inhibition, same complex, shared input] STAT3, STAT5A.
TYK2 is acted on by [activation, catalysis] PTPN1.
TYK2 is acted on by [activation, same complex, shared input] IL10, IL22.
TYK2 is acted on by [activation] IL1B, NOS2, NPM1.
TYK2 is acted on by [catalysis, inhibition, same complex, shared input] IFNA1, IFNA10, IFNA14, IFNA16, IFNA17, IFNA2, IFNA21, IFNA4, IFNA5, IFNA6, IFNA7, IFNA8, IFNAR2, IFNB1, JAK1, STAT5B.
TYK2 is functionally linked, without direction, to [activation, catalysis, inhibition, same complex, shared input] STAT1, STAT2.
TYK2 is functionally linked, without direction, to [catalysis, inhibition, same complex, shared input] PTPN11.
TYK2 is functionally linked, without direction, to [catalysis, inhibition] PTPN6.
TYK2 is functionally linked, without direction, to [same complex, same reaction, shared input] EBI3, IL12A, IL12RB1, IL12RB2, IL27, SOCS1, SOCS3.
TYK2 is functionally linked, without direction, to [same complex, same reaction] IL27RA, IL6ST.
TYK2 is functionally linked, without direction, to [same complex, shared input] CUL5, ELOB, ELOC, GAB2, GRB2, IFNL1, IFNL2, IFNL3, IFNLR1, IL10RA, IL10RB, IL13, IL13RA1, IL20RA, IL22RA1, IL23A, IL23R, IL26, IL4R, IL6, IL6R, RNF7, SHC1, SOCS5, SPHK2.
TYK2 is functionally linked, without direction, to [same complex] LMO4.
TYK2 is functionally linked, without direction, to [same reaction] CD4, HLA-DRA, HLA-DRB1, HLX, IL18, IL18R1, IL18RAP, IL2, IL2RA, IL2RB, IL2RG, MAPK14, MTOR, RIPK2.
TYK2 is inhibited by (-) [inhibition, same complex, same reaction, shared input] IL12B.
TYK2 is inhibited by (-) [inhibition, same complex, shared input] IL4.
TYK2 is inhibited by (-) [inhibition] PTPRE.